Helb: innate immunity interactions
Curated in InnateDB. Organism: Mus musculus.

- Helb interacts with Irf8 (physical association; Helb dna). chromatin immunoprecipitation array, macrophage, ascites, PMID 21731497